Ndst2 (MGI:MGI:97040)
GO-CAM causal activity model. Organism: Mus musculus.

Annotated activities:
- Ndst2 has deacetylase activity [PMID 11087757]
- Ndst2 has heparan sulfate N-sulfotransferase activity [PMID 10466726]
- Ndst2 acts causally upstream of or within glycosaminoglycan biosynthetic process [PMID 10466726]
- Ndst2 acts causally upstream of or within mast cell mediated immunity [PMID 10466727]
- Ndst2 acts causally upstream of or within heparan sulfate proteoglycan biosynthetic process [PMID 10466727]
- Ndst2 acts causally upstream of or within regulation of angiotensin levels in blood [PMID 15173164]
- Ndst2 has sulfotransferase activity [PMID 11087757]